Enzyme: aflatoxin B synthase
EC 1.14.14.117
Class: Oxidoreductases > Acting on paired donors, with incorporation or reduction of molecular oxygen > With reduced flavin or flavoprotein as one donor, and incorporation of one atom of oxygen into the other donor
Systematic name: 8-O-methylsterigmatocystin,[reduced NADPH---hemoprotein reductase]:oxygen oxidoreductase (aflatoxin-B-forming)
Also called: ordA (gene name)

Reaction
* (1) 8-O-methylsterigmatocystin + 2 [reduced NADPH---hemoprotein reductase] + 2 O2 = aflatoxin B1 + 2 [oxidized NADPH---hemoprotein reductase] + H2O + methanol + CO2
* (2) 8-O-methyldihydrosterigmatocystin + 2 [reduced NADPH---hemoprotein reductase] + 2 O2 = aflatoxin B2 + 2 [oxidized NADPH---hemoprotein reductase] + H2O + methanol + CO2

Reactions in KEGG
* O-Methylsterigmatocystin + 2 [Reduced NADPH---hemoprotein reductase] + 2 Oxygen <=> Aflatoxin B1 + 2 [Oxidized NADPH---hemoprotein reductase] + H2O + Methanol + CO2 (R10319)
* Dihydro-O-methylsterigmatocystin + 2 [Reduced NADPH---hemoprotein reductase] + 2 Oxygen <=> Aflatoxin B2 + 2 [Oxidized NADPH---hemoprotein reductase] + H2O + Methanol + CO2 (R10320)

Substrates
* 8-O-methylsterigmatocystin; [reduced NADPH---hemoprotein reductase]; O2; 8-O-methyldihydrosterigmatocystin

Products
* aflatoxin B1; [oxidized NADPH---hemoprotein reductase]; H2O; methanol; CO2; aflatoxin B2

Pathways
* Aflatoxin biosynthesis (map00254)
* Metabolic pathways (map01100)
* Biosynthesis of secondary metabolites (map01110)

Comment
* A cytochrome P-450 (heme-thiolate) protein. Isolated from the mold Aspergillus parasiticus.

Orthologs
* aflatoxin B synthase (ORDA, CYP64A, K17651)

History
* EC 1.14.14.117 created 2013 as EC 1.14.13.175, transferred 2018 to EC 1.14.14.117

References
* Bhatnagar D et al. Enzymological evidence for separate pathways for aflatoxin B1 and B2 biosynthesis. Biochemistry 30:4343-50 (1991) PMID:1902378
* Yu J et al. Characterization of the critical amino acids of an Aspergillus parasiticus cytochrome P-450 monooxygenase encoded by ordA that is involved in the biosynthesis of aflatoxins B1, G1, B2, and G2. Appl Environ Microbiol 64:4834-41 (1998) PMID:9835571
* Udwary DW et al. Synthesis of 11-hydroxyl O-methylsterigmatocystin and the role of a cytochrome P-450 in the final step of aflatoxin biosynthesis. J Am Chem Soc 124:5294-303 (2002) PMID:11996570
